titanium nickelide
Homo sapiens, Comparative Toxicogenomics Database, MeSH C040654

Titanium nickelide analog results in increased expression of:
- CD40, CD83, CD86, IL10, IL27 (PMID 22287114)
